Reaction: Butirosin B <=> Butirosin A
KEGG reaction R08911

Equation
Butirosin B <=> Butirosin A

Compounds
- Butirosin A (C17585, C21H41N5O12)
- Butirosin B (C17586, C21H41N5O12)

Substrate-product pairs
- Butirosin A / Butirosin B (RC00289)

Pathways
- Neomycin, kanamycin and gentamicin biosynthesis (map00524)
- Biosynthesis of secondary metabolites (map01110)

Orthologs
- NAD+-dependent dehydrogenase (btrE, K20569)
- NADPH-dependent reductase (btrF, K20570)

Comment
- two-step epimerization by BtrE+BtrF
